Pathway figure: STING activation for cancer immunotherapy
Paper: STING activation in cancer immunotherapy. Ting Su, et al. Theranostics. 2019;9(25):7759-7771. PMC6831454, F1

Caption: STING activation for cancer immunotherapy. (A) The cGAS-STING signaling pathway that mediate the cytosolic nucleic acid sensing and can be activated to elicit antitumor immune responses for cancer immunotherapy. Reprinted from , copyright (2017) Elsevier Ltd. (B) Representative biomaterials that have been exploited to delivery STING agonists, including CDNs. (C) Schematic description of delivering STING agonists, via intratumoral vaccination or lymphoid vaccination, to elicit innate and adaptive antitumor immune responses. cGAS: cyclic GMP-AMP synthase; CDN: cyclic di-nucleotide; IFN: interferon; STING: stimulator of interferon genes; DC: dendritic cell; TCR: T cell receptor; MHC-I: major histocompatibility complex type I.
